Pathway: glycolysis
Organism: Haemophilus influenzae (strain PittEE)

Class: Carbohydrate degradation

Sub-pathway: D-glyceraldehyde 3-phosphate and glycerone phosphate from D-glucose
Step 2 of 4: Glucose-6-phosphate isomerase, gene pgi (CGSHiEE_05470), UniProt A5UCG6, EC 5.3.1.9
  alpha-D-glucose 6-phosphate = beta-D-fructose 6-phosphate [RHEA:11816]
  Location: Cytoplasm
  Evidence for the pathway: by sequence model
Step 3 of 4: ATP-dependent 6-phosphofructokinase, gene pfkA (CGSHiEE_07055), UniProt A5UD89, EC 2.7.1.11
  beta-D-fructose 6-phosphate + ATP = beta-D-fructose 1,6-bisphosphate + ADP + H(+) [RHEA:16109]
  Cofactors: Mg(2+)
  Regulation: Allosterically activated by ADP and other diphosphonucleosides, and allosterically inhibited by phosphoenolpyruvate.
  Location: Cytoplasm
  Evidence for the pathway: by sequence model

Sub-pathway: D-glyceraldehyde 3-phosphate from glycerone phosphate
Step 1 of 1: Triosephosphate isomerase, gene tpiA (CGSHiEE_08705), UniProt A5UE39, EC 5.3.1.1
  D-glyceraldehyde 3-phosphate = dihydroxyacetone phosphate [RHEA:18585]
  Location: Cytoplasm
  Evidence for the pathway: by sequence model

Sub-pathway: pyruvate from D-glyceraldehyde 3-phosphate
Step 2 of 5: Phosphoglycerate kinase, gene pgk (CGSHiEE_00365), UniProt A5U9X0, EC 2.7.2.3
  (2R)-3-phosphoglycerate + ATP = (2R)-3-phospho-glyceroyl phosphate + ADP [RHEA:14801]
  Location: Cytoplasm
  Evidence for the pathway: by sequence model
Step 3 of 5: 2,3-bisphosphoglycerate-dependent phosphoglycerate mutase, gene gpmA (CGSHiEE_08310), UniProt A5UDW8, EC 5.4.2.11
  (2R)-2-phosphoglycerate = (2R)-3-phosphoglycerate [RHEA:15901]
  Evidence for the pathway: by sequence model
Step 4 of 5: Enolase, gene eno (CGSHiEE_07310), UniProt A5UDD6, EC 4.2.1.11
  (2R)-2-phosphoglycerate = phosphoenolpyruvate + H2O [RHEA:10164]
  Cofactors: Mg(2+)
  Location: Cytoplasm. Secreted. Cell surface
  Evidence for the pathway: by sequence model
